(Gal)5 (GlcNAc)6 (Man)3
KEGG glycan G11325

## Properties
- Mass: 2534.3
- Composition: (Gal)5 (GlcNAc)6 (Man)3

## Cross-references
- GlyTouCan: G77467SI
- JCGGDB: JCGG-STR015499

## References
- Takahashi N et al. N-glycan structures from the major glycoproteins of pigeon egg white: predominance of terminal Galalpha(1)Gal. J Biol Chem 276:23230-9 (2001) PMID:11285264
